EC 2.4.1.21: starch synthase

Other names: ADP-glucose--starch glucosyltransferase; glycogen synthase; starch (bacterial glycogen) synthase
Class: Transferases (EC 2.-.-.-) > Glycosyltransferases (EC 2.4.-.-) > Hexosyltransferases (EC 2.4.1.-)
Reaction catalysed:
- [(1->4)-alpha-D-glucosyl](n) + ADP-alpha-D-glucose = [(1->4)-alpha-D-glucosyl](n+1) + ADP + H(+)
Rhea reactions: [(1->4)-alpha-D-glucosyl](n) + ADP-alpha-D-glucose = [(1->4)-alpha-D-glucosyl](n+1) + ADP + H(+) (RHEA:18189)
Comments:
- The description (accepted name) varies according to the source of the enzyme and the nature of its synthetic product, e.g. starch synthase, bacterial glycogen synthase.
- A similar enzyme utilizes UDP-alpha-D-glucose (cf. EC 2.4.1.11).
Pathways recorded on its proteins:
- Glycan biosynthesis; glycogen biosynthesis (334)
- Glycan biosynthesis; starch biosynthesis (17)

Swiss-Prot proteins (352 in 330 organisms):
- Acholeplasma laidlawii (strain PG-8A): glgA (A9NFK6)
- Acidiphilium cryptum (strain JF-5): glgA (A5FUS8)
- Actinobacillus pleuropneumoniae serotype 5b (strain L20): glgA (A3MZ67)
- Actinobacillus pleuropneumoniae serotype 7 (strain AP76): glgA (B3H0J4)
- Actinobacillus succinogenes (strain ATCC 55618 / DSM 22257 / CCUG 43843 / 130Z): glgA (A6VP18)
- Aeromonas hydrophila subsp. hydrophila (strain ATCC 7966 / DSM 30187 / BCRC 13018 / CCUG 14551 / JCM 1027 / KCTC 2358 / NCIMB 9240 / NCTC 8049): glgA (A0KPQ1)
- Aeromonas salmonicida (strain A449): glgA (A4SIE1)
- Agrobacterium fabrum (strain C58 / ATCC 33970) (Agrobacterium tumefaciens (strain C58)): glgA1 (P0A3F2), glgA2 (Q8UK38)
- Agrobacterium tumefaciens: glgA1 (P0A3F3)
- Albidiferax ferrireducens (strain ATCC BAA-621 / DSM 15236 / T118) (Rhodoferax ferrireducens): glgA (Q221N9)
- Aliivibrio fischeri (strain ATCC 700601 / ES114) (Vibrio fischeri): glgA (Q5DZC1)
- Aliivibrio fischeri (strain MJ11) (Vibrio fischeri): glgA (B5EUW2)
- Aliivibrio salmonicida (strain LFI1238) (Vibrio salmonicida (strain LFI1238)): glgA (B6EQL7)
- Alkalilimnicola ehrlichii (strain ATCC BAA-1101 / DSM 17681 / MLHE-1): glgA (Q0AA27)
- Alkaliphilus metalliredigens (strain QYMF): glgA (A6TSC8)
- Anaeromyxobacter dehalogenans (strain 2CP-C): glgA (Q2IM81)
- Anaeromyxobacter dehalogenans (strain ATCC BAA-258 / DSM 21875 / 2CP-1): glgA (B8J8R4)
- Anaeromyxobacter sp. (strain Fw109-5): glgA (A7H6L1)
- Anaeromyxobacter sp. (strain K): glgA (B4ULD8)
- Anoxybacillus flavithermus (strain DSM 21510 / WK1): glgA (B7GK04)
- Antirrhinum majus (Garden snapdragon): WAXY (O82627)
- Aquifex aeolicus (strain VF5): glgA (O66935)
- Arabidopsis thaliana (Mouse-ear cress): SS1 (Q9FNF2), SS2 (Q9MAC8), SS3 (F4IAG2), SS4 (Q0WVX5)
- Aromatoleum aromaticum (strain DSM 19018 / LMG 30748 / EbN1) (Azoarcus sp. (strain EbN1)): glgA (Q5NXZ7)
- Bacillus anthracis: glgA (Q81K85)
- Bacillus cereus (strain ATCC 10987 / NRS 248): glgA (Q72YJ6)
- Bacillus cereus (strain ATCC 14579 / DSM 31 / CCUG 7414 / JCM 2152 / NBRC 15305 / NCIMB 9373 / NCTC 2599 / NRRL B-3711): glgA (Q816G8)
- Bacillus cereus (strain B4264): glgA (B7HBC4)
- Bacillus cereus (strain Q1): glgA (B9J2G5)
- Bacillus cereus (strain ZK / E33L): glgA (Q632H4)
- Bacillus cytotoxicus (strain DSM 22905 / CIP 110041 / 391-98 / NVH 391-98): glgA (A7GU98)
- Bacillus licheniformis (strain ATCC 14580 / DSM 13 / JCM 2505 / CCUG 7422 / NBRC 12200 / NCIMB 9375 / NCTC 10341 / NRRL NRS-1264 / Gibson 46): glgA (Q65FS7)
- Bacillus subtilis (strain 168): glgA (P39125)
- Bacillus thuringiensis subsp. konkukian (strain 97-27): glgA (Q6HC18)
- Bordetella bronchiseptica (strain ATCC BAA-588 / NCTC 13252 / RB50) (Alcaligenes bronchisepticus): glgA (Q7WIJ0)
- Bordetella parapertussis (strain 12822 / ATCC BAA-587 / NCTC 13253): glgA (Q7W6L5)
- Bordetella petrii (strain ATCC BAA-461 / DSM 12804 / CCUG 43448 / CIP 107267 / Se-1111R): glgA (A9IMI9)
- Bradyrhizobium diazoefficiens (strain JCM 10833 / BCRC 13528 / IAM 13628 / NBRC 14792 / USDA 110): glgA1 (Q89RJ4), glgA2 (Q89G86)
- Burkholderia thailandensis (strain ATCC 700388 / DSM 13276 / CCUG 48851 / CIP 106301 / E264): glgA (Q2T6R2)
- Caldicellulosiruptor bescii (strain ATCC BAA-1888 / DSM 6725 / KCTC 15123 / Z-1320) (Anaerocellum thermophilum): glgA (B9MPC0)
- Caldicellulosiruptor saccharolyticus (strain ATCC 43494 / DSM 8903 / Tp8T 6331): glgA (A4XHL5)
- Cellvibrio japonicus (strain Ueda107) (Pseudomonas fluorescens subsp. cellulosa): glgA (B3PGN5)
- Cereibacter sphaeroides (strain ATCC 17023 / DSM 158 / JCM 6121 / CCUG 31486 / LMG 2827 / NBRC 12203 / NCIMB 8253 / ATH 2.4.1.) (Rhodobacter sphaeroides): glgA (Q9RNH6)
- Cereibacter sphaeroides (strain ATCC 17025 / ATH 2.4.3) (Rhodobacter sphaeroides): glgA (A4WRM2)
- Chlamydia abortus (strain DSM 27085 / S26/3) (Chlamydophila abortus): glgA (Q5L562)
- Chlamydia caviae (strain ATCC VR-813 / DSM 19441 / 03DC25 / GPIC) (Chlamydophila caviae): glgA (Q821W4)
- Chlamydia felis (strain Fe/C-56) (Chlamydophila felis): glgA (Q255S3)
- Chlamydia muridarum (strain MoPn / Nigg): glgA (Q9PLC3)
- Chlamydia pneumoniae (Chlamydophila pneumoniae): glgA (Q9Z6V8)
- Chlamydia trachomatis serovar A (strain ATCC VR-571B / DSM 19440 / HAR-13): glgA (Q3KKP3)
- Chlamydia trachomatis serovar D (strain ATCC VR-885 / DSM 19411 / UW-3/Cx): glgA (O84804)
- Chlamydia trachomatis serovar L2 (strain ATCC VR-902B / DSM 19102 / 434/Bu): glgA (B0B925)
- Chlamydia trachomatis serovar L2b (strain UCH-1/proctitis): glgA (B0BAQ4)
- Chlorobaculum parvum (strain DSM 263 / NCIMB 8327) (Chlorobium vibrioforme subsp. thiosulfatophilum): glgA (B3QR00)
- Chlorobaculum tepidum (strain ATCC 49652 / DSM 12025 / NBRC 103806 / TLS) (Chlorobium tepidum): glgA (Q8KAY6)
- Chlorobium chlorochromatii (strain CaD3): glgA (Q3APL6)
- Chlorobium limicola (strain DSM 245 / NBRC 103803 / 6330): glgA (B3EGV0)
- Chlorobium luteolum (strain DSM 273 / BCRC 81028 / 2530) (Pelodictyon luteolum): glgA (Q3B6C3)
- Chlorobium phaeobacteroides (strain DSM 266 / SMG 266 / 2430): glgA (A1BIY8)
- Chlorobium phaeovibrioides (strain DSM 265 / 1930) (Prosthecochloris vibrioformis (strain DSM 265)): glgA (A4SCU9)
- Citrobacter koseri (strain ATCC BAA-895 / CDC 4225-83 / SGSC4696): glgA (A8AQY0)
- Clostridioides difficile (strain 630) (Peptoclostridium difficile): glgA (Q18A79)
- Clostridium acetobutylicum (strain ATCC 824 / DSM 792 / JCM 1419 / IAM 19013 / LMG 5710 / NBRC 13948 / NRRL B-527 / VKM B-1787 / 2291 / W): glgA (Q97GX6)
- Clostridium beijerinckii (strain ATCC 51743 / NCIMB 8052) (Clostridium acetobutylicum): glgA (A6M334)
- Clostridium botulinum (strain Alaska E43 / Type E3): glgA (B2V049)
- Clostridium botulinum (strain Eklund 17B / Type B): glgA (B2TR28)
- Clostridium kluyveri (strain ATCC 8527 / DSM 555 / NBRC 12016 / NCIMB 10680 / K1): glgA (A5N2Z2)
- Clostridium kluyveri (strain NBRC 12016): glgA (B9DWP3)
- Clostridium novyi (strain NT): glgA (A0PY73)
- Clostridium perfringens (strain 13 / Type A): glgA (Q8XPA1)
- Cronobacter sakazakii (strain ATCC BAA-894) (Enterobacter sakazakii): glgA (A7MGE0)
- Dechloromonas aromatica (strain RCB): glgA (Q47IJ4)
- Deinococcus deserti (strain DSM 17065 / CIP 109153 / LMG 22923 / VCD115): glgA (C1CWY8)
- Deinococcus geothermalis (strain DSM 11300 / CIP 105573 / AG-3a): glgA (Q1IWV2)
- Deinococcus radiodurans (strain ATCC 13939 / DSM 20539 / JCM 16871 / CCUG 27074 / LMG 4051 / NBRC 15346 / NCIMB 9279 / VKM B-1422 / R1): glgA (Q9RWS1)
- Desulfatibacillum aliphaticivorans: glgA (B8FBH4)
- Desulfitobacterium hafniense (strain DSM 10664 / DCB-2): glgA (B8G1G3)
- Desulforamulus reducens (strain ATCC BAA-1160 / DSM 100696 / MI-1) (Desulfotomaculum reducens): glgA (A4J4I4)
- Desulforudis audaxviator (strain MP104C): glgA (B1I4F5)
- Edwardsiella ictaluri (strain 93-146): glgA (C5B965)
- Elusimicrobium minutum (strain Pei191): glgA (B2KE25)
- Enterobacter sp. (strain 638): glgA (A4WFL2)
- Erwinia tasmaniensis (strain DSM 17950 / CFBP 7177 / CIP 109463 / NCPPB 4357 / Et1/99): glgA (B2VJU7)
- Escherichia coli (strain 55989 / EAEC): glgA (B7L4W1)
- Escherichia coli (strain ATCC 8739 / DSM 1576 / NBRC 3972 / NCIMB 8545 / WDCM 00012 / Crooks): glgA (B1IP35)
- Escherichia coli (strain K12 / DH10B): glgA (B1X774)
- Escherichia coli (strain K12 / MC4100 / BW2952): glgA (C4ZVX9)
- Escherichia coli (strain K12): glgA (P0A6U8)
- Escherichia coli (strain SE11): glgA (B6I2Z5)
- Escherichia coli (strain SMS-3-5 / SECEC): glgA (B1LI90)
- Escherichia coli (strain UTI89 / UPEC): glgA (Q1R5J7)
- Escherichia coli O127:H6 (strain E2348/69 / EPEC): glgA (B7UKD4)
- Escherichia coli O139:H28 (strain E24377A / ETEC): glgA (A7ZSW2)
- Escherichia coli O157:H7: glgA (P0A6V0)
- Escherichia coli O157:H7 (strain EC4115 / EHEC): glgA (B5YUI5)
- Escherichia coli O17:K52:H18 (strain UMN026 / ExPEC): glgA (B7NE39)
- Escherichia coli O1:K1 / APEC: glgA (A1AGW2)
- Escherichia coli O45:K1 (strain S88 / ExPEC): glgA (B7MDR4)
- Escherichia coli O6:H1 (strain CFT073 / ATCC 700928 / UPEC): glgA (P0A6U9)
- Escherichia coli O6:K15:H31 (strain 536 / UPEC): glgA (Q0TC30)
- Escherichia coli O7:K1 (strain IAI39 / ExPEC): glgA (B7NMJ4)
- Escherichia coli O8 (strain IAI1): glgA (B7M2J2)
- Escherichia coli O81 (strain ED1a): glgA (B7N176)
- Escherichia coli O9:H4 (strain HS): glgA (A8A5N9)
- Escherichia fergusonii (strain ATCC 35469 / DSM 13698 / CCUG 18766 / IAM 14443 / JCM 21226 / LMG 7866 / NBRC 102419 / NCTC 12128 / CDC 0568-73): glgA (B7LSE0)
- Exiguobacterium artemiae (strain DSM 17290 / CCUG 55495 / CIP 109462 / JCM 13490 / 255-15) (Exiguobacterium sibiricum): glgA (B1YK70)
- Exiguobacterium sp. (strain ATCC BAA-1283 / AT1b): glgA (C4L3L1)
- Fervidobacterium nodosum (strain ATCC 35602 / DSM 5306 / Rt17-B1): glgA (A7HJT8)
- Finegoldia magna (strain ATCC 29328 / DSM 20472 / WAL 2508) (Peptostreptococcus magnus): glgA (B0S264)
- Flavobacterium johnsoniae (strain ATCC 17061 / DSM 2064 / JCM 8514 / BCRC 14874 / CCUG 350202 / NBRC 14942 / NCIMB 11054 / UW101) (Cytophaga johnsonae): glgA (A5FG96)
- Francisella philomiragia subsp. philomiragia (strain ATCC 25017 / CCUG 19701 / FSC 153 / O#319-036): glgA (B0TZI2)
- Francisella tularensis subsp. holarctica (strain FTNF002-00 / FTA): glgA (A7NAI5)
- Francisella tularensis subsp. holarctica (strain LVS): glgA (Q2A4U4)
- Francisella tularensis subsp. holarctica (strain OSU18): glgA (Q0BN64)
- Francisella tularensis subsp. mediasiatica (strain FSC147): glgA (B2SFN0)
- Francisella tularensis subsp. novicida (strain ATCC 15482 / CCUG 33449 / U112): glgA (A0Q596)
- Francisella tularensis subsp. tularensis (strain FSC 198): glgA (Q14J34)
- Francisella tularensis subsp. tularensis (strain SCHU S4 / Schu 4): glgA (Q5NHN2)
- Francisella tularensis subsp. tularensis (strain WY96-3418): glgA (A4IZJ9)
- Fusobacterium nucleatum subsp. nucleatum (strain ATCC 25586 / DSM 15643 / BCRC 10681 / CIP 101130 / JCM 8532 / KCTC 2640 / LMG 13131 / VPI 4355): glgA (Q8RF65)
- Geobacillus stearothermophilus (Bacillus stearothermophilus): glgA (O08328)
- Geobacillus thermodenitrificans (strain NG80-2): glgA (A4IS20)
- Geobacter metallireducens (strain ATCC 53774 / DSM 7210 / GS-15): glgA1 (Q39XS5), glgA2 (Q39QT6)
- Geobacter sulfurreducens (strain ATCC 51573 / DSM 12127 / PCA): glgA1 (Q74ED9), glgA2 (Q747K8)
- Geotalea daltonii (strain DSM 22248 / JCM 15807 / FRC-32) (Geobacter daltonii): glgA (B9M2J2)
- Geotalea uraniireducens (strain Rf4) (Geobacter uraniireducens): glgA (A5GBI7)
- Glaesserella parasuis serovar 5 (strain SH0165) (Haemophilus parasuis): glgA (B8F3S8)
- Gloeobacter violaceus (strain ATCC 29082 / PCC 7421): glgA (Q7NM37)
- Granulibacter bethesdensis (strain ATCC BAA-1260 / CGDNIH1): glgA (Q0BPL3)
- Haemophilus influenzae (strain 86-028NP): glgA (Q4QK70)
- Haemophilus influenzae (strain ATCC 51907 / DSM 11121 / KW20 / Rd): glgA (P45179)
- Haemophilus influenzae (strain PittEE): glgA (A5UBW8)
- Haemophilus influenzae (strain PittGG): glgA (A5UEJ5)
- Halalkalibacterium halodurans (strain ATCC BAA-125 / DSM 18197 / FERM 7344 / JCM 9153 / C-125) (Bacillus halodurans): glgA (Q9KDX6)
- Halorhodospira halophila (strain DSM 244 / SL1) (Ectothiorhodospira halophila (strain DSM 244 / SL1)): glgA (A1WW18)
- Heliobacterium modesticaldum (strain ATCC 51547 / Ice1): glgA (B0TD37)
- Histophilus somni (strain 129Pt) (Haemophilus somnus): glgA (Q0I3I0)
- Hydrogenobaculum sp. (strain Y04AAS1): glgA (B4U626)
- Hydrogenovibrio crunogenus (strain DSM 25203 / XCL-2) (Thiomicrospira crunogena): glgA (Q31IB5)
- Jannaschia sp. (strain CCS1): glgA (Q28MN0)
- Klebsiella pneumoniae subsp. pneumoniae (strain ATCC 700721 / MGH 78578): glgA (A6TF48)
- Klebsiella variicola (strain 342) (Klebsiella pneumoniae): glgA (B5XTR0)
- Koribacter versatilis (strain Ellin345): glgA (Q1ILA0)
- Kosmotoga olearia (strain ATCC BAA-1733 / DSM 21960 / TBF 19.5.1): glgA (C5CGT4)
- Lachnoclostridium phytofermentans (strain ATCC 700394 / DSM 18823 / ISDg) (Clostridium phytofermentans): glgA (A9KMA3)
- Lachnospira eligens (strain ATCC 27750 / DSM 3376 / VPI C15-48 / C15-B4) (Eubacterium eligens): glgA (C4Z0G2)
- Lacticaseibacillus casei (strain BL23) (Lactobacillus casei): glgA (B3W9A1)
- Lacticaseibacillus paracasei (strain ATCC 334 / BCRC 17002 / CCUG 31169 / CIP 107868 / KCTC 3260 / NRRL B-441) (Lactobacillus paracasei): glgA (Q036T0)
- Lactiplantibacillus plantarum (strain ATCC BAA-793 / NCIMB 8826 / WCFS1) (Lactobacillus plantarum): glgA (Q890I8)
- Lactobacillus acidophilus (strain ATCC 700396 / NCK56 / N2 / NCFM): glgA (Q5FL65)
- Lactococcus lactis subsp. lactis (strain IL1403) (Streptococcus lactis): glgA (Q9CHM9)
- Leptospira biflexa serovar Patoc (strain Patoc 1 / ATCC 23582 / Paris): glgA (B0SPF1)
- Leptospira biflexa serovar Patoc (strain Patoc 1 / Ames): glgA (B0SFJ4)
- Leptothrix cholodnii (strain ATCC 51168 / LMG 8142 / SP-6) (Leptothrix discophora (strain SP-6)): glgA (B1Y0P9)
- Ligilactobacillus salivarius (strain UCC118) (Lactobacillus salivarius): glgA (Q1WSN1)
- Mannheimia succiniciproducens (strain KCTC 0769BP / MBEL55E): glgA (Q65TI3)
- Marinobacter nauticus (strain ATCC 700491 / DSM 11845 / VT8) (Marinobacter aquaeolei): glgA (A1U0K2)
- Marinomonas sp. (strain MWYL1): glgA (A6VUP1)
- Mesorhizobium japonicum (strain LMG 29417 / CECT 9101 / MAFF 303099) (Mesorhizobium loti (strain MAFF 303099)): glgA (Q985P2)
- Methanocaldococcus jannaschii (strain ATCC 43067 / DSM 2661 / JAL-1 / JCM 10045 / NBRC 100440) (Methanococcus jannaschii): glgA (Q59001)
- Methylocella silvestris (strain DSM 15510 / CIP 108128 / LMG 27833 / NCIMB 13906 / BL2): glgA (B8EN59)
- Methylococcus capsulatus (strain ATCC 33009 / NCIMB 11132 / Bath): glgA1 (Q608L4), glgA2 (Q604D9)
- Moorella thermoacetica (strain ATCC 39073 / JCM 9320): glgA (Q2RH55)
- Mycoplasma mobile (strain ATCC 43663 / 163K / NCTC 11711) (Mesomycoplasma mobile): glgA (Q6KHP2)
- Myxococcus xanthus (strain DK1622): glgA (Q1DCS0)
- Natranaerobius thermophilus (strain ATCC BAA-1301 / DSM 18059 / JW/NM-WN-LF): glgA (B2A6E4)
- Nitratidesulfovibrio vulgaris (strain ATCC 29579 / DSM 644 / CCUG 34227 / NCIMB 8303 / VKM B-1760 / Hildenborough) (Desulfovibrio vulgaris): glgA (Q729V4)
- Nitratidesulfovibrio vulgaris (strain DP4) (Desulfovibrio vulgaris): glgA (A1VC53)
- Nitratidesulfovibrio vulgaris (strain DSM 19637 / Miyazaki F) (Desulfovibrio vulgaris): glgA (B8DL94)
- Nitrosococcus oceani (strain ATCC 19707 / BCRC 17464 / JCM 30415 / NCIMB 11848 / C-107): glgA1 (Q3JEW3), glgA2 (Q3JD12)
- Nitrosomonas europaea (strain ATCC 19718 / CIP 103999 / KCTC 2705 / NBRC 14298): glgA (Q82SP3)
- Nitrosomonas eutropha (strain DSM 101675 / C91 / Nm57): glgA (Q0AIE6)
- Nitrosospira multiformis (strain ATCC 25196 / NCIMB 11849 / C 71): glgA (Q2YB48)
- Nostoc punctiforme (strain ATCC 29133 / PCC 73102): glgA (B2J471)
- Nostoc sp. (strain PCC 7120 / SAG 25.82 / UTEX 2576): glgA1 (Q8YVU5), glgA2 (Q8Z0Q9)
- Novosphingobium aromaticivorans (strain ATCC 700278 / DSM 12444 / CCUG 56034 / CIP 105152 / NBRC 16084 / F199): glgA (Q2G7S7)
- Oceanobacillus iheyensis (strain DSM 14371 / CIP 107618 / JCM 11309 / KCTC 3954 / HTE831): glgA (Q8ET54)
- Oleidesulfovibrio alaskensis (strain ATCC BAA-1058 / DSM 17464 / G20) (Desulfovibrio alaskensis): glgA (Q30Z13)
- Opitutus terrae (strain DSM 11246 / JCM 15787 / PB90-1): glgA (B1ZUX5)
- Oryza sativa subsp. indica (Rice): OsI_021017 (A2Y9M4), SSII-3 (P0C586)
- Oryza sativa subsp. japonica (Rice): SS1 (Q0DEC8), SSII-1 (Q7XE48), SSII-2 (Q6Z2T8), SSII-3 (Q0DDE3), SSIIIA (A0A0P0XCU3)
- Paracidovorax citrulli (strain AAC00-1) (Acidovorax citrulli): glgA (A1TRG5)
- Paracoccus denitrificans (strain Pd 1222): glgA (A1BAE6)
- Paramagnetospirillum magneticum (strain ATCC 700264 / AMB-1) (Magnetospirillum magneticum): glgA (Q2W5G0)
- Parasynechococcus marenigrum (strain WH8102): glgA (Q7U7I2)
- Pasteurella multocida (strain Pm70): glgA (Q9CN91)
- Pectobacterium atrosepticum (strain SCRI 1043 / ATCC BAA-672) (Erwinia carotovora subsp. atroseptica): glgA (Q6CZK3)
- Pectobacterium carotovorum subsp. carotovorum (strain PC1): glgA (C6DH76)
- Pelodictyon phaeoclathratiforme (strain DSM 5477 / BU-1): glgA (B4SC83)
- Petrotoga mobilis (strain DSM 10674 / SJ95): glgA (A9BG68)
- Photobacterium profundum (strain SS9): glgA (Q6LKA1)
- Pisum sativum (Garden pea) (Lathyrus oleraceus): Q43093
- Polaromonas naphthalenivorans (strain CJ2): glgA (A1VL96)
- Prochlorococcus marinus (strain AS9601): glgA (A2BQ90)
- Prochlorococcus marinus (strain MIT 9211): glgA (A9BAW0)
- Prochlorococcus marinus (strain MIT 9215): glgA (A8G3X5)
- Prochlorococcus marinus (strain MIT 9301): glgA (A3PBY3)
- Prochlorococcus marinus (strain MIT 9303): glgA (A2CAW5)
- Prochlorococcus marinus (strain MIT 9312): glgA (Q31BS5)
- Prochlorococcus marinus (strain MIT 9313): glgA (Q7V8F0)
- Prochlorococcus marinus (strain MIT 9515): glgA (A2BVS2)
- Prochlorococcus marinus (strain NATL1A): glgA (A2C167)
- Prochlorococcus marinus (strain NATL2A): glgA (Q46LU1)
- Prochlorococcus marinus (strain SARG / CCMP1375 / SS120): glgA (Q7VBP0)
- Prochlorococcus marinus subsp. pastoris (strain CCMP1986 / NIES-2087 / MED4): glgA (Q7V275)
- Prosthecochloris aestuarii (strain DSM 271 / SK 413): glgA (B4S584)
- Protochlamydia amoebophila (strain UWE25): glgA (Q6MAS9)
- Pseudomonas aeruginosa (strain ATCC 15692 / DSM 22644 / CIP 104116 / JCM 14847 / LMG 12228 / 1C / PRS 101 / PAO1): glgA (Q9I1V0)
- Pseudomonas fluorescens (strain ATCC BAA-477 / NRRL B-23932 / Pf-5): glgA (Q4KCP0)
- Pseudomonas fluorescens (strain Pf0-1): glgA (Q3KD65)
- Pseudomonas paraeruginosa (strain DSM 24068 / PA7) (Pseudomonas aeruginosa (strain PA7)): glgA (A6V616)
- Pseudomonas putida (strain ATCC 47054 / DSM 6125 / CFBP 8728 / NCIMB 11950 / KT2440): glgA (Q88FN9)
- Pseudomonas savastanoi pv. phaseolicola (strain 1448A / Race 6) (Pseudomonas syringae pv. phaseolicola (strain 1448A / Race 6)): glgA (Q48JG9)
- Pseudomonas syringae pv. syringae (strain B728a): glgA (Q4ZS46)
- Pseudomonas syringae pv. tomato (strain ATCC BAA-871 / DC3000): glgA (Q880M9)
- Pseudothermotoga lettingae (strain ATCC BAA-301 / DSM 14385 / NBRC 107922 / TMO) (Thermotoga lettingae): glgA (A8F720)
- Ralstonia nicotianae (strain ATCC BAA-1114 / GMI1000) (Ralstonia solanacearum): glgA (Q8XT73)
- Rhizobium etli (strain ATCC 51251 / DSM 11541 / JCM 21823 / NBRC 15573 / CFN 42): glgA (Q2K485)
- Rhizobium etli (strain CIAT 652): glgA (B3Q001)
- Rhizobium johnstonii (strain DSM 114642 / LMG 32736 / 3841) (Rhizobium leguminosarum bv. viciae): glgA (Q1MBS7)
- Rhizobium leguminosarum bv. trifolii (strain WSM2304): glgA (B5ZQ47)
- Rhizobium meliloti (strain 1021) (Ensifer meliloti) (Sinorhizobium meliloti): glgA1 (P58393), glgA2 (P58394)
- Rhizobium rhizogenes (strain K84 / ATCC BAA-868) (Agrobacterium radiobacter): glgA (B9JAA4)
- Rhizobium tropici: glgA (Q9EUT5)
- Rhodopirellula baltica (strain DSM 10527 / NCIMB 13988 / SH1): glgA (Q7UPY2)
- Rhodopseudomonas palustris (strain ATCC BAA-98 / CGA009): glgA (Q6NCT7)
- Rhodopseudomonas palustris (strain BisA53): glgA (Q07TH8)
- Rhodopseudomonas palustris (strain BisB18): glgA (Q21BQ1)
- Rhodopseudomonas palustris (strain BisB5): glgA (Q13EA7)
- Rhodopseudomonas palustris (strain HaA2): glgA (Q2J308)
- Rhodopseudomonas palustris (strain TIE-1): glgA (B3Q9C2)
- Rhodospirillum centenum (strain ATCC 51521 / SW): glgA (B6IUD9)
- Rhodospirillum rubrum (strain ATCC 11170 / ATH 1.1.1 / DSM 467 / LMG 4362 / NCIMB 8255 / S1): glgA (Q2RS50)
- Roseobacter denitrificans (strain ATCC 33942 / OCh 114) (Erythrobacter sp. (strain OCh 114)) (Roseobacter denitrificans): glgA (Q165E4)
- Salmonella agona (strain SL483): glgA (B5F8Q1)
- Salmonella arizonae (strain ATCC BAA-731 / CDC346-86 / RSK2980): glgA (A9MMA3)
- Salmonella choleraesuis (strain SC-B67): glgA (Q57IU1)
- Salmonella dublin (strain CT_02021853): glgA (B5FKF4)
- Salmonella enteritidis PT4 (strain P125109): glgA (B5R394)
- Salmonella heidelberg (strain SL476): glgA (B4T867)
- Salmonella newport (strain SL254): glgA (B4SVN2)
- Salmonella paratyphi A (strain AKU_12601): glgA (B5BHH9)
- Salmonella paratyphi A (strain ATCC 9150 / SARB42): glgA (Q5PM09)
- Salmonella paratyphi B (strain ATCC BAA-1250 / SPB7): glgA (A9MTV1)
- Salmonella paratyphi C (strain RKS4594): glgA (C0Q0K9)
- Salmonella schwarzengrund (strain CVM19633): glgA (B4TY86)
- Salmonella typhi: glgA (Q8Z232)
- Salmonella typhimurium (strain LT2 / SGSC1412 / ATCC 700720): glgA (P05416)
- Serratia proteamaculans (strain 568): glgA (A8GKU7)
- Shigella boydii serotype 18 (strain CDC 3083-94 / BS512): glgA (B2U4G3)
- Shigella boydii serotype 4 (strain Sb227): glgA (Q31VJ4)
- Shigella dysenteriae serotype 1 (strain Sd197): glgA (Q32AV6)
- Shigella flexneri: glgA (Q83PV4)
- Shigella flexneri serotype 5b (strain 8401): glgA (Q0SZN5)
- Shigella sonnei (strain Ss046): glgA (Q3YW96)
- Solanum tuberosum (Potato): P93568, SS2 (Q43847), SS3 (Q43846)
- Streptococcus agalactiae serotype III (strain NEM316): glgA (Q8E5V5)
- Streptococcus agalactiae serotype Ia (strain ATCC 27591 / A909 / CDC SS700): glgA (Q3K1K2)
- Streptococcus agalactiae serotype V (strain ATCC BAA-611 / 2603 V/R): glgA (Q8E079)
- Streptococcus equi subsp. equi (strain 4047): glgA (C0M712)
- Streptococcus equi subsp. zooepidemicus (strain H70): glgA (C0MH77)
- Streptococcus gordonii (strain Challis / ATCC 35105 / BCRC 15272 / CH1 / DL1 / V288): glgA (A8AYH0)
- Streptococcus mutans serotype c (strain ATCC 700610 / UA159): glgA (Q8CWX0)
- Streptococcus pneumoniae (strain 70585): glgA (C1C7B7)
- Streptococcus pneumoniae (strain ATCC 700669 / Spain 23F-1): glgA (B8ZPW5)
- Streptococcus pneumoniae (strain ATCC BAA-255 / R6): glgA (Q8DPS3)
- Streptococcus pneumoniae (strain CGSP14): glgA (B2IPY4)
- Streptococcus pneumoniae (strain Hungary19A-6): glgA (B1IBR0)
- Streptococcus pneumoniae (strain JJA): glgA (C1CEB0)
- Streptococcus pneumoniae (strain P1031): glgA (C1CKI7)
- Streptococcus pneumoniae (strain Taiwan19F-14): glgA (C1CRM3)
- Streptococcus pneumoniae serotype 19F (strain G54): glgA (B5E4N6)
- Streptococcus pneumoniae serotype 2 (strain D39 / NCTC 7466): glgA (Q04KG5)
- Streptococcus pneumoniae serotype 4 (strain ATCC BAA-334 / TIGR4): glgA (Q97QS5)
- Streptococcus sanguinis (strain SK36): glgA (A3CM04)
- Streptococcus uberis (strain ATCC BAA-854 / 0140J): glgA (B9DRS8)
- Sulfurihydrogenibium sp. (strain YO3AOP1): glgA (B2V5P9)
- Synechococcus elongatus (strain ATCC 33912 / PCC 7942 / FACHB-805) (Anacystis nidulans R2): glgA (Q935Y7)
- Synechococcus sp. (strain ATCC 27144 / PCC 6301 / SAUG 1402/1) (Anacystis nidulans): glgA (Q5N1P1)
- Synechococcus sp. (strain CC9311): glgA (Q0I9Y8)
- Synechococcus sp. (strain CC9605): glgA (Q3AKK1)
- Synechococcus sp. (strain CC9902): glgA (Q3AVF9)
- Synechococcus sp. (strain JA-2-3B'a(2-13)) (Cyanobacteria bacterium Yellowstone B-Prime): glgA1 (Q2JNM6), glgA2 (Q2JKU0)
- Synechococcus sp. (strain JA-3-3Ab) (Cyanobacteria bacterium Yellowstone A-Prime): glgA1 (Q2JSZ9), glgA2 (Q2JRJ4)
- Synechococcus sp. (strain RCC307): glgA (A5GT38)
- Synechococcus sp. (strain WH7803): glgA (A5GKI7)
- Synechocystis sp. (strain ATCC 27184 / PCC 6803 / Kazusa): glgA1 (P74521), glgA2 (P72623)
- Syntrophotalea carbinolica (strain DSM 2380 / NBRC 103641 / GraBd1) (Pelobacter carbinolicus): glgA (Q3A0B8)
- Thermodesulfovibrio yellowstonii (strain ATCC 51303 / DSM 11347 / YP87): glgA (B5YG91)
- Thermosipho africanus (strain TCF52B): glgA (B7IFD0)
- Thermosipho melanesiensis (strain DSM 12029 / CIP 104789 / BI429): glgA (A6LJ53)
- Thermosynechococcus vestitus (strain NIES-2133 / IAM M-273 / BP-1): glgA (Q8DKU2)
- Thermotoga maritima (strain ATCC 43589 / DSM 3109 / JCM 10099 / NBRC 100826 / MSB8): glgA (Q9WZZ7)
- Thermotoga petrophila (strain ATCC BAA-488 / DSM 13995 / JCM 10881 / RKU-1): glgA (A5IIN8)
- Thermotoga sp. (strain RQ2): glgA (B1LC39)
- Thermus caldophilus: glgA (P58395)
- Thermus thermophilus (strain ATCC 27634 / DSM 579 / HB8): glgA (Q5SMC5)
- Thermus thermophilus (strain ATCC BAA-163 / DSM 7039 / HB27): glgA (Q72G68)
- Thioalkalivibrio sulfidiphilus (strain HL-EbGR7): glgA (B8GNA4)
- Thiobacillus denitrificans (strain ATCC 25259 / T1): glgA (Q3SH79)
- Treponema denticola (strain ATCC 35405 / DSM 14222 / CIP 103919 / JCM 8153 / KCTC 15104): glgA (Q73MC7)
- Trichodesmium erythraeum (strain IMS101): glgA (Q113E3)
- Trichomonas vaginalis (strain ATCC PRA-98 / G3): TVAG_258220 (A2E926)
- Trichormus variabilis (strain ATCC 29413 / PCC 7937) (Anabaena variabilis): glgA1 (Q3M9U1), glgA2 (Q3M3R4)
- Triticum aestivum (Wheat): WSSI-2 (Q43654)
- Variovorax paradoxus (strain S110): glgA (C5CJ75)
- Vibrio atlanticus (strain LGP32) (Vibrio splendidus (strain Mel32)): glgA (B7VM42)
- Vibrio cholerae serotype O1 (strain ATCC 39315 / El Tor Inaba N16961): glgA (Q9KRB6)
- Vibrio cholerae serotype O1 (strain ATCC 39541 / Classical Ogawa 395 / O395): glgA (A5F7G0)
- Vibrio cholerae serotype O1 (strain M66-2): glgA (C3LN49)
- Vibrio parahaemolyticus serotype O3:K6 (strain RIMD 2210633): glgA (Q87QX5)
- Vibrio vulnificus (strain CMCP6): glgA (Q8DAR0)
- Vibrio vulnificus (strain YJ016): glgA (Q7MJ50)
- Xanthomonas campestris pv. campestris (strain 8004): glgA (Q4UZL8)
- Xanthomonas campestris pv. campestris (strain ATCC 33913 / DSM 3586 / NCPPB 528 / LMG 568 / P 25): glgA (Q8PDD2)
- Xanthomonas citri pv. citri (strain 306): glgA (Q8PQA3)
- Xanthomonas euvesicatoria pv. vesicatoria (strain 85-10) (Xanthomonas campestris pv. vesicatoria): glgA (Q3BYI1)
- Xanthomonas oryzae pv. oryzae (strain KACC10331 / KXO85): glgA (Q5H6Q4)
- Xanthomonas oryzae pv. oryzae (strain MAFF 311018): glgA (Q2P9F6)
- Xanthomonas oryzae pv. oryzae (strain PXO99A): glgA (B2SVT3)
- Yersinia enterocolitica serotype O:8 / biotype 1B (strain NCTC 13174 / 8081): glgA (A1JSI5)
- Yersinia pestis: glgA (Q8ZA78)
- Yersinia pestis (strain Pestoides F): glgA (A4TQU9)
- Yersinia pestis bv. Antiqua (strain Angola): glgA (A9R5M0)
- Yersinia pestis bv. Antiqua (strain Antiqua): glgA (Q1C1E2)
- Yersinia pestis bv. Antiqua (strain Nepal516): glgA (Q1CDL6)
- Yersinia pseudotuberculosis serotype I (strain IP32953): glgA (Q664I5)
- Yersinia pseudotuberculosis serotype IB (strain PB1/+): glgA (B2K6F8)
- Yersinia pseudotuberculosis serotype O:1b (strain IP 31758): glgA (A7FNX2)
- Yersinia pseudotuberculosis serotype O:3 (strain YPIII): glgA (B1JHY0)
